Dinoprostone (part 2 of 3)
Mus musculus, Comparative Toxicogenomics Database, MeSH D015232

- Dinoprostone inhibits the reaction [helioxanthin inhibits the reaction [[Arecoline co-treated with 4-nitroquinolone-1-oxide] results in increased expression of PTGS2 protein]] (PMID 26464283)
- Dinoprostone inhibits the reaction [Indomethacin inhibits the reaction [Lipopolysaccharides results in increased expression of PTGS2 protein]] (PMID 24003391)
- Dinoprostone inhibits the reaction [[Indomethacin results in decreased activity of PTGS2 protein] which results in decreased phosphorylation of STAT3 protein] (PMID 21268125)
- Dinoprostone promotes the reaction [Lipopolysaccharides results in increased expression of PTGS2 protein] (PMID 24003391)
- Drugs, Chinese Herbal inhibits the reaction [[Lipopolysaccharides results in increased expression of PTGS2 protein] which results in increased chemical synthesis of Dinoprostone] (PMID 20558268)
- Eugenol inhibits the reaction [[Lipopolysaccharides results in increased expression of and results in increased activity of PTGS2 protein] which results in increased abundance of Dinoprostone] (PMID 12757841)
- flavokawain A inhibits the reaction [Lipopolysaccharides promotes the reaction [PTGS2 protein results in increased chemical synthesis of Dinoprostone]] (PMID 23727179)
- Flurbiprofen inhibits the reaction [[Lipopolysaccharides results in increased expression of PTGS2 mRNA] which results in increased chemical synthesis of Dinoprostone] (PMID 11405284)
- Glucosamine inhibits the reaction [[Lipopolysaccharides results in increased expression of PTGS2 protein] which results in increased secretion of Dinoprostone] (PMID 20737476)
- Indomethacin inhibits the reaction [[soluble tachyzoite antigen, Toxoplasma gondii results in increased expression of PTGS2 mRNA] which results in increased abundance of Dinoprostone] (PMID 18305957)
- [KT 5720 co-treated with Dinoprostone] inhibits the reaction [Lipopolysaccharides results in increased expression of PTGS2 protein] (PMID 24003391)
- [Lipids results in increased expression of PTGS2 protein] which results in increased abundance of Dinoprostone (PMID 18081942)
- Lipopolysaccharides promotes the reaction [PTGS2 protein results in increased chemical synthesis of Dinoprostone] (PMID 23727179)
- [Lipopolysaccharides results in increased expression of and results in increased activity of PTGS2 protein] which results in increased abundance of Dinoprostone (PMID 12757841)
- [Lipopolysaccharides results in increased expression of PTGS2 mRNA] which results in increased chemical synthesis of Dinoprostone (PMID 11405284)
- [Lipopolysaccharides results in increased expression of PTGS2 protein] which results in increased abundance of Dinoprostone (PMID 14530214, 18305957, 22101131)
- [Lipopolysaccharides results in increased expression of PTGS2 protein] which results in increased chemical synthesis of Dinoprostone (PMID 11094054, 11500931, 11978490)
- [Lipopolysaccharides results in increased expression of PTGS2 protein] which results in increased secretion of Dinoprostone (PMID 20737476)
- Melitten inhibits the reaction [[Lipopolysaccharides results in increased expression of PTGS2 protein] which results in increased chemical synthesis of Dinoprostone] (PMID 15529353, 17067557, 17570326)
- Melitten inhibits the reaction [[Nitroprusside results in increased expression of PTGS2 protein] which results in increased chemical synthesis of Dinoprostone] (PMID 17067557)
- Melitten inhibits the reaction [[TNF protein results in increased expression of PTGS2 protein] which results in increased chemical synthesis of Dinoprostone] (PMID 17067557)
- [Melitten results in increased expression of PTGS2 protein] which results in increased chemical synthesis of Dinoprostone (PMID 11821123)
- [Morphine results in increased expression of PTGS2 protein] which results in increased abundance of Dinoprostone (PMID 16325209)
- [Mycoplasma arthritidis mitogen results in increased expression of PTGS2 protein] which results in increased chemical synthesis of Dinoprostone (PMID 15242784)
- [N-(2-cyclohexyloxy-4-nitrophenyl)methanesulfonamide results in decreased activity of PTGS2 protein] which results in decreased abundance of Dinoprostone (PMID 27050768)
- nimesulide inhibits the reaction [[soluble tachyzoite antigen, Toxoplasma gondii results in increased expression of PTGS2 mRNA] which results in increased abundance of Dinoprostone] (PMID 18305957)
- [nimesulide results in decreased activity of PTGS2 protein] which results in decreased abundance of Dinoprostone (PMID 19748995)
- [Nitroprusside results in increased expression of PTGS2 protein] which results in increased chemical synthesis of Dinoprostone (PMID 17067557, 18507870)
- [nonylphenol results in increased expression of and results in increased activity of PTGS2 protein] which results in increased chemical synthesis of Dinoprostone (PMID 20954072)
- [o,p'-DDT results in increased expression of PTGS2 protein] which results in increased chemical synthesis of Dinoprostone (PMID 18840457)
- phorbolol myristate acetate promotes the reaction [PTGS2 protein results in increased abundance of Dinoprostone] (PMID 19931518)
- piperine inhibits the reaction [Tetradecanoylphorbol Acetate promotes the reaction [PTGS2 protein results in increased chemical synthesis of Dinoprostone]] (PMID 22542552)
- Plant Extracts inhibits the reaction [[Lipopolysaccharides results in increased expression of PTGS2 protein] which results in increased chemical synthesis of Dinoprostone] (PMID 20848677)
- [prunetin results in decreased expression of PTGS2 mRNA] which results in decreased chemical synthesis of Dinoprostone (PMID 23597450)
- [PTGS2 gene mutant form results in increased susceptibility to Kainic Acid] which results in increased abundance of Dinoprostone (PMID 18834901)
- PTGS2 protein affects the abundance of Dinoprostone metabolite (PMID 19758985)
- PTGS2 protein mutant form results in increased abundance of Dinoprostone metabolite (PMID 19758985)
- PTGS2 protein results in increased abundance of Dinoprostone (PMID 19931518)
- pyrazolanthrone inhibits the reaction [[Lipopolysaccharides results in increased expression of PTGS2 protein] which results in increased chemical synthesis of Dinoprostone] (PMID 18507870)
- pyrazolanthrone inhibits the reaction [[Nitroprusside results in increased expression of PTGS2 protein] which results in increased chemical synthesis of Dinoprostone] (PMID 18507870)
- Resveratrol inhibits the reaction [[Lipids results in increased expression of PTGS2 protein] which results in increased chemical synthesis of Dinoprostone] (PMID 18081942)
- SB 203580 inhibits the reaction [[Cadmium Chloride results in increased expression of PTGS2 mRNA] which results in increased abundance of Dinoprostone] (PMID 16777358)
- SB 203580 inhibits the reaction [[Cadmium Chloride results in increased expression of PTGS2 protein] which results in increased abundance of Dinoprostone] (PMID 16777358)
- Selenium deficiency promotes the reaction [[Lipopolysaccharides results in increased expression of PTGS2 protein] which results in increased chemical synthesis of Dinoprostone] (PMID 11978490)
- S-methylisothiopseudouronium inhibits the reaction [[Morphine results in increased expression of PTGS2 protein] which results in increased abundance of Dinoprostone] (PMID 16325209)
- [soluble tachyzoite antigen, Toxoplasma gondii results in increased expression of PTGS2 mRNA] which results in increased abundance of Dinoprostone (PMID 18305957)
- [sulindac sulfone results in decreased expression of PTGS2 protein] which results in decreased chemical synthesis of Dinoprostone (PMID 11118042)
- Tetradecanoylphorbol Acetate promotes the reaction [PTGS2 protein results in increased chemical synthesis of Dinoprostone] (PMID 22542552)
- [Tetradecanoylphorbol Acetate results in increased expression of PTGS2 protein] which results in increased abundance of Dinoprostone (PMID 14530214, 22359662)
- [TNF protein results in increased expression of PTGS2 protein] which results in increased abundance of Dinoprostone (PMID 9576062)
- [TNF protein results in increased expression of PTGS2 protein] which results in increased chemical synthesis of Dinoprostone (PMID 17067557)
- withaferin A inhibits the reaction [[Lipopolysaccharides results in increased expression of PTGS2 protein] which results in increased chemical synthesis of Dinoprostone] (PMID 21396905)
- [Zymosan results in increased expression of PTGS2 protein] which results in increased abundance of Dinoprostone (PMID 11454666)
- Dinoprostone inhibits the reaction [copper protoporphyrin IX inhibits the reaction [Lipopolysaccharides affects the localization of RELA protein]] (PMID 24003391)
- Dinoprostone promotes the reaction [Lipopolysaccharides affects the localization of RELA protein] (PMID 24003391)
- [Sodium, Dietary deficiency results in increased susceptibility to Dinoprostone] which results in increased secretion of REN protein (PMID 10432392)
- RETN protein results in increased secretion of Dinoprostone (PMID 23827175)
- Dinoprostone promotes the reaction [nickel chloride results in increased expression of SLC16A3 mRNA] (PMID 27452194)
- SLC22A22 protein results in increased transport of Dinoprostone (PMID 20448048)
- SLC22A7 protein results in increased uptake of Dinoprostone (PMID 12065749)
- SLC22A8 protein results in increased transport of Dinoprostone (PMID 15100168)
- Dinoprostone promotes the reaction [nickel chloride results in increased expression of SLC2A1 mRNA] (PMID 27452194)
- Dinoprostone inhibits the reaction [Bleomycin results in increased expression of TGFB3 mRNA] (PMID 28434932)
- Aspirin inhibits the reaction [TNF protein results in increased abundance of Dinoprostone] (PMID 15489888)
- Aspirin inhibits the reaction [TNF protein results in increased secretion of Dinoprostone] (PMID 15489888)
- Curcumin inhibits the reaction [TNF protein results in increased abundance of Dinoprostone] (PMID 15489888)
- Curcumin inhibits the reaction [TNF protein results in increased secretion of Dinoprostone] (PMID 15489888)
- Dinoprostone inhibits the reaction [Zymosan results in increased expression of TNF mRNA] (PMID 11301049)
- Dinoprostone inhibits the reaction [Zymosan results in increased expression of TNF protein] (PMID 11301049)
- N-(2-cyclohexyloxy-4-nitrophenyl)methanesulfonamide inhibits the reaction [TNF protein results in increased abundance of Dinoprostone] (PMID 9576062)
- TNF protein results in increased abundance of Dinoprostone (PMID 15489888, 9576062)
- 2-(2-amino-3-methoxyphenyl)-4H-1-benzopyran-4-one inhibits the reaction [Dinoprostone results in increased secretion of TNFRSF11B protein] (PMID 25234201)
- pyrazolanthrone inhibits the reaction [Dinoprostone results in increased secretion of TNFRSF11B protein] (PMID 25234201)
- SB 203580 inhibits the reaction [Dinoprostone results in increased secretion of TNFRSF11B protein] (PMID 25234201)

Effects on cell and tissue processes:
- CTNNB1 mutant form inhibits the reaction [Dinoprostone inhibits the reaction [Dexamethasone results in increased apoptotic process]], in Osteocytes, Cell Line (PMID 20578217)
- Dexamethasone inhibits the reaction [Dinoprostone results in increased apoptotic process], in Eosinophils (PMID 15491851)
- Dinoprostone inhibits the reaction [Dexamethasone results in increased apoptotic process], in Osteocytes, Cell Line (PMID 20578217)
- Dinoprostone inhibits the reaction [SIRT1 mutant form promotes the reaction [Hydrogen Peroxide results in increased apoptotic process]], in Kidney Medulla, Cells (PMID 20335659)
- Dinoprostone results in increased apoptotic process, in B-Lymphocytes (PMID 1623642)
- Dinoprostone results in increased apoptotic process, in B-Lymphocytes, Cell Line, Tumor (PMID 1623642)
- Dinoprostone results in increased apoptotic process, in Eosinophils (PMID 15491851)
- Dinoprostone results in increased apoptotic process, in Endothelial Cells, Cells, Cultured (PMID 18182247)
- Dinoprostone results in increased apoptotic process, in Cerebral Cortex (PMID 20810888)
- FASLG mutant form inhibits the reaction [Dinoprostone results in increased apoptotic process], in Eosinophils (PMID 15491851)
- NOS2 mutant form inhibits the reaction [Dinoprostone results in increased apoptotic process], in Eosinophils (PMID 15491851)
- pimagedine inhibits the reaction [Dinoprostone results in increased apoptotic process], in Eosinophils (PMID 15491851)
- Dinoprostone affects cell cycle, in Palate, Mesoderm, Cells, Cultured (PMID 3003122)
- Dinoprostone results in decreased cell differentiation, in Eosinophils (PMID 15491851)
- Dinoprostone results in increased cell differentiation, in T-Lymphocytes, Helper-Inducer (PMID 19273625)
- pimagedine inhibits the reaction [Dinoprostone results in decreased cell differentiation], in Eosinophils (PMID 15491851)
- Dinoprostone results in decreased cell population proliferation, in Palate, Mesoderm, Cells, Cultured (PMID 3003122)
- Dinoprostone results in decreased cell population proliferation, in NIH 3T3 Cells (PMID 1825590)
- Dinoprostone results in decreased cell population proliferation, in Bone and Bones, Cells (PMID 3865556)
- Dinoprostone results in decreased cell population proliferation, in B-Lymphocytes (PMID 19075289)
- Dinoprostone results in decreased cell population proliferation, in Spleen, Cells (PMID 10524228, 9428719)
- Dinoprostone results in increased cell population proliferation, in Mesangial Cells (PMID 3865890)
- Dinoprostone results in increased cell population proliferation, in Intestines (PMID 15753380)
- Dinoprostone results in increased cell population proliferation, in Epithelial Cells (PMID 15753380)
- PTGER4 mutant form inhibits the reaction [Dinoprostone results in decreased cell population proliferation], in B-Lymphocytes (PMID 19075289)
- [rofecoxib results in decreased cell population proliferation] which results in decreased abundance of Dinoprostone, in Colon, Cell Line, Tumor (PMID 17667525)
- Tetradecanoylphorbol Acetate inhibits the reaction [Dinoprostone results in decreased cell population proliferation], in Spleen, Cells (PMID 10524228)
- Dinoprostone affects chemical synaptic transmission, in Cerebral Cortex (PMID 20810888)
- balanophonin inhibits the reaction [[Lipopolysaccharides results in increased cyclooxygenase pathway] which results in increased secretion of Dinoprostone], in RAW 264.7 Cells (PMID 21191767)
- isolariciresinol inhibits the reaction [[Lipopolysaccharides results in increased cyclooxygenase pathway] which results in increased secretion of Dinoprostone], in RAW 264.7 Cells (PMID 21191767)
- [Lipopolysaccharides results in increased cyclooxygenase pathway] which results in increased secretion of Dinoprostone, in RAW 264.7 Cells (PMID 21191767)
- pinoresinol inhibits the reaction [[Lipopolysaccharides results in increased cyclooxygenase pathway] which results in increased secretion of Dinoprostone], in RAW 264.7 Cells (PMID 21191767)
- syringaresinol inhibits the reaction [[Lipopolysaccharides results in increased cyclooxygenase pathway] which results in increased secretion of Dinoprostone], in RAW 264.7 Cells (PMID 21191767)
- citronellal inhibits the reaction [Dinoprostone results in increased detection of mechanical stimulus involved in sensory perception of pain], in Foot (PMID 23795810)
- Dinoprostone results in increased detection of mechanical stimulus involved in sensory perception of pain, in Foot (PMID 23795810)
- Glyburide inhibits the reaction [citronellal inhibits the reaction [Dinoprostone results in increased detection of mechanical stimulus involved in sensory perception of pain]], in Foot (PMID 23795810)
- Nitric Oxide deficiency inhibits the reaction [citronellal inhibits the reaction [Dinoprostone results in increased detection of mechanical stimulus involved in sensory perception of pain]], in Foot (PMID 23795810)
- [Ozone affects icosanoid biosynthetic process] which results in increased abundance of Dinoprostone, in Lung (PMID 34175951)
- Dinoprostone promotes the reaction [nickel chloride results in increased lactic acid secretion], in Skin, Fibroblasts, Cells, Cultured (PMID 27452194)
- Dinoprostone results in increased lactic acid secretion, in Skin, Fibroblasts, Cells, Cultured (PMID 27452194)
- Dinoprostone results in increased leukocyte degranulation, in Mast Cells (PMID 16237060)
- Dinoprostone results in increased lipid biosynthetic process, in Exocrine Glands, Cells, Cultured (PMID 6162901)
- Dinoprostone results in decreased lipid catabolic process, in Adipocytes (PMID 17428236)
- CNR2 protein affects the reaction [[lipopolysaccharide, E. coli O26-B6 affects lipid metabolic process] which results in increased abundance of Dinoprostone], in Eye (PMID 30232034)
- [Dronabinol affects lipid metabolic process] which affects the abundance of Dinoprostone, in Hippocampus (PMID 29408467)
- [Dronabinol affects lipid metabolic process] which results in increased abundance of Dinoprostone, in Brain Stem (PMID 29408467)
- HU 308 inhibits the reaction [[lipopolysaccharide, E. coli O26-B6 affects lipid metabolic process] which results in increased abundance of Dinoprostone], in Eye (PMID 30232034)
- [lipopolysaccharide, E. coli O26-B6 affects lipid metabolic process] which results in increased abundance of Dinoprostone, in Eye (PMID 30232034)
- Dinoprostone results in decreased lymphocyte activation, in B-Lymphocytes (PMID 1328389)
- Carbenoxolone inhibits the reaction [[Indomethacin results in increased negative regulation of prostaglandin biosynthetic process] which results in decreased abundance of Dinoprostone], in Gastric Mucosa (PMID 32006539)
- [Indomethacin results in increased negative regulation of prostaglandin biosynthetic process] which results in decreased abundance of Dinoprostone, in Gastric Mucosa (PMID 32006539)
- [lupeol binds to stearic acid] inhibits the reaction [[Indomethacin results in increased negative regulation of prostaglandin biosynthetic process] which results in decreased abundance of Dinoprostone], in Gastric Mucosa (PMID 32006539)
- [Inflammation Mediators results in increased negative regulation of toll-like receptor 4 signaling pathway] inhibits the reaction [[bisphenol A results in increased positive regulation of prostaglandin biosynthetic process] which results in increased secretion of Dinoprostone], in RAW 264.7 Cells (PMID 33706241)
- [Inflammation Mediators results in increased negative regulation of toll-like receptor 4 signaling pathway] inhibits the reaction [[lipopolysaccharide, E coli O55-B5 results in increased positive regulation of prostaglandin biosynthetic process] which results in increased secretion of Dinoprostone], in RAW 264.7 Cells (PMID 33706241)
- Dinoprostone inhibits the reaction [PTGS1 gene mutant form promotes the reaction [Carbon Tetrachloride results in increased positive regulation of apoptotic process]], in Liver (PMID 25432964)
- Dinoprostone inhibits the reaction [IL4 results in increased positive regulation of cell size], in B-Lymphocytes (PMID 1328389)
- Dinoprostone inhibits the reaction [[Lipopolysaccharides co-treated with IL4] results in increased positive regulation of cell size], in B-Lymphocytes (PMID 1328389)
- Dinoprostone inhibits the reaction [Lipopolysaccharides results in increased positive regulation of cell size], in B-Lymphocytes (PMID 1328389)
- [Lipopolysaccharides results in increased positive regulation of cytokine production involved in inflammatory response] which results in increased abundance of Dinoprostone, in RAW 264.7 Cells (PMID 15748625)
- platycodin D inhibits the reaction [[Lipopolysaccharides results in increased positive regulation of cytokine production involved in inflammatory response] which results in increased abundance of Dinoprostone], in RAW 264.7 Cells (PMID 15748625)
- Dinoprostone inhibits the reaction [copper protoporphyrin IX inhibits the reaction [Lipopolysaccharides results in increased positive regulation of NIK/NF-kappaB signaling]], in Macrophages, Cell Line (PMID 24003391)
- Dinoprostone promotes the reaction [Lipopolysaccharides results in increased positive regulation of NIK/NF-kappaB signaling], in Macrophages, Cell Line (PMID 24003391)
- [bisphenol A results in increased positive regulation of prostaglandin biosynthetic process] which results in increased secretion of Dinoprostone, in RAW 264.7 Cells (PMID 33706241)
- citronellol inhibits the reaction [[Lipopolysaccharides results in increased positive regulation of prostaglandin biosynthetic process] which results in increased abundance of Dinoprostone], in RAW 264.7 Cells (PMID 20506077)
- ethyl 6-(N-(2-chloro-4-fluorophenyl)sulfamoyl)cyclohex-1-ene-1-carboxylate inhibits the reaction [[nonylphenol results in increased positive regulation of prostaglandin biosynthetic process] which results in increased abundance of Dinoprostone], in Microglia, Cell Line, Transformed (PMID 30481583)
- ethyl pyruvate inhibits the reaction [[Phosgene results in increased positive regulation of prostaglandin biosynthetic process] which results in increased abundance of Dinoprostone], in RAW 264.7 Cells (PMID 21818760)
- geraniol inhibits the reaction [[Lipopolysaccharides results in increased positive regulation of prostaglandin biosynthetic process] which results in increased abundance of Dinoprostone], in RAW 264.7 Cells (PMID 20506077)
- linderalactone inhibits the reaction [[Lipopolysaccharides results in increased positive regulation of prostaglandin biosynthetic process] which results in increased abundance of Dinoprostone], in RAW 264.7 Cells (PMID 37741124)
- linderalactone inhibits the reaction [[Lipopolysaccharides results in increased positive regulation of prostaglandin biosynthetic process] which results in increased abundance of Dinoprostone], in Bone Marrow, Macrophages, Cells, Cultured (PMID 37741124)
- [lipopolysaccharide, E coli O55-B5 results in increased positive regulation of prostaglandin biosynthetic process] which results in increased secretion of Dinoprostone, in RAW 264.7 Cells (PMID 33706241)
- [Lipopolysaccharides results in increased positive regulation of prostaglandin biosynthetic process] which results in increased abundance of Dinoprostone, in Macrophages, Cell Line (PMID 25818598)
- [Lipopolysaccharides results in increased positive regulation of prostaglandin biosynthetic process] which results in increased abundance of Dinoprostone, in RAW 264.7 Cells (PMID 20506077, 37741124)
- [Lipopolysaccharides results in increased positive regulation of prostaglandin biosynthetic process] which results in increased abundance of Dinoprostone, in Bone Marrow, Macrophages, Cells, Cultured (PMID 37741124)
- [nonylphenol results in increased positive regulation of prostaglandin biosynthetic process] which results in increased abundance of Dinoprostone, in Microglia, Cell Line, Transformed (PMID 30481583)
- orientin inhibits the reaction [[Tetrachlorodibenzodioxin results in increased positive regulation of prostaglandin biosynthetic process] which results in increased abundance of Dinoprostone], in 3T3-L1 Cells, Adipocytes (PMID 32044341)
- [Phosgene results in increased positive regulation of prostaglandin biosynthetic process] which results in increased abundance of Dinoprostone, in RAW 264.7 Cells (PMID 21818760)
- [Tetrachlorodibenzodioxin results in increased positive regulation of prostaglandin biosynthetic process] which results in increased abundance of Dinoprostone, in 3T3-L1 Cells, Adipocytes (PMID 32044341)
- 3-methylquercetin inhibits the reaction [[lipopolysaccharide, E coli O55-B5 results in increased positive regulation of prostaglandin secretion] which results in increased secretion of Dinoprostone], in RAW 264.7 Cells (PMID 24337631)
- [diethyl phthalate co-treated with Diethylhexyl Phthalate co-treated with Dibutyl Phthalate co-treated with diisononyl phthalate co-treated with diisobutyl phthalate co-treated with butylbenzyl phthalate] inhibits the reaction [[CGA protein results in increased positive regulation of prostaglandin secretion] which results in increased secretion of Dinoprostone], in Ovarian Follicle (PMID 33316053)
- [lipopolysaccharide, E coli O55-B5 results in increased positive regulation of prostaglandin secretion] which results in increased secretion of Dinoprostone, in RAW 264.7 Cells (PMID 24337631, 27257013)
- [Lipopolysaccharides results in increased positive regulation of prostaglandin secretion] which results in increased abundance of Dinoprostone, in RAW 264.7 Cells (PMID 18981583)
- [Lipopolysaccharides results in increased positive regulation of prostaglandin secretion] which results in increased secretion of Dinoprostone, in Astrocytes, Cells, Cultured (PMID 26691871)
- prosapogenin D methyl ester inhibits the reaction [[Lipopolysaccharides results in increased positive regulation of prostaglandin secretion] which results in increased abundance of Dinoprostone], in RAW 264.7 Cells (PMID 18981583)
- pyrazolanthrone inhibits the reaction [[Lipopolysaccharides results in increased positive regulation of prostaglandin secretion] which results in increased secretion of Dinoprostone], in Astrocytes, Cells, Cultured (PMID 26691871)
- quercetin 3-O-glucuronide inhibits the reaction [[lipopolysaccharide, E coli O55-B5 results in increased positive regulation of prostaglandin secretion] which results in increased secretion of Dinoprostone], in RAW 264.7 Cells (PMID 27257013)
- Quercetin inhibits the reaction [[lipopolysaccharide, E coli O55-B5 results in increased positive regulation of prostaglandin secretion] which results in increased secretion of Dinoprostone], in RAW 264.7 Cells (PMID 27257013)
- SB 203580 inhibits the reaction [[Lipopolysaccharides results in increased positive regulation of prostaglandin secretion] which results in increased secretion of Dinoprostone], in Astrocytes, Cells, Cultured (PMID 26691871)
- U 0126 inhibits the reaction [[Lipopolysaccharides results in increased positive regulation of prostaglandin secretion] which results in increased secretion of Dinoprostone], in Astrocytes, Cells, Cultured (PMID 26691871)
- Dinoprostone results in increased positive regulation of protein kinase A signaling, in Macrophages, Cell Line (PMID 24003391)
- [Dinoprostone results in increased positive regulation of protein kinase A signaling] which results in decreased expression of HMOX1 protein, in Macrophages, Cell Line (PMID 24003391)
- [[Dinoprostone results in increased positive regulation of protein kinase A signaling] which results in decreased expression of HMOX1 protein] which results in increased expression of PTGS2 protein, in Macrophages, Cell Line (PMID 24003391)
- Dinoprostone affects positive regulation of relaxation of smooth muscle, in Trachea (PMID 24380835)
- [Lipopolysaccharides results in increased production of molecular mediator involved in inflammatory response] which results in increased abundance of Dinoprostone, in RAW 264.7 Cells (PMID 34029560)
- morroniside inhibits the reaction [[Lipopolysaccharides results in increased production of molecular mediator involved in inflammatory response] which results in increased abundance of Dinoprostone], in RAW 264.7 Cells (PMID 34029560)
